Reaction: Reduced acceptor (MNXM1102419) + NH4(+) (MNXM729302) + O2 (MNXM735438) = hydroxylamine (MNXM730229) + Acceptor (MNXM8975) + H2O (WATER)
Not balanced or not checked.
Compounds:
- Reduced acceptor (MNXM1102419; keggC:C00030)
- NH4(+) (MNXM729302; chebi:28938), H4N, charge 1, SMILES [H][N+]([H])([H])[H]
- O2 (MNXM735438; chebi:15379), O2, charge 0, SMILES O=O
- hydroxylamine (MNXM730229; chebi:15429), H3NO, charge 0, SMILES [H]ON([H])[H]
- Acceptor (MNXM8975; keggC:C00028)
- H2O (WATER; mnx:WATER), H2O, charge 0, SMILES [H]O[H]

The same reaction in each source database:
- KEGG: Ammonia + Reduced acceptor + Oxygen <=> Hydroxylamine + Acceptor + H2O

Names: ammonia monooxygenase
EC numbers: 1.14.99.39 (ammonia monooxygenase)
Source identifiers: KEGG R09519
MetaNetX MNXR112939
